Signed pathway graph from BioCarta. Organism: Homo sapiens.

- CaM/Ca ++ is a complex of CAMKII/CaM/Ca ++/CaM/Ca ++, CaM, Ca2+
- CaMKK/CaM/Ca ++ is a complex of CaM/Ca ++, CaMKK
- CaMKK/CaM/Ca ++ activates or gives rise to (+) CaMKI/CaM/Ca ++; CamKIV/CaM/Ca ++
- CamKIV/CaM/Ca ++ is a complex of CaM/Ca ++, CAMK4
- CamKIV/CaM/Ca ++ activates or gives rise to (+) CREB1; CamKIV/CaM/Ca ++
- CaMKI/CaM/Ca ++ is a complex of CaMKI, CaM/Ca ++
- CaMKI/CaM/Ca ++ activates or gives rise to (+) CREB1
- CAMKII/CaM/Ca ++/CaM/Ca ++ is a complex of CaM/Ca ++, CAMKII (8)
- CAMKII (8) is a complex of CAMKII/CaM/Ca ++/CaM/Ca ++
- CAMKII (8) activates or gives rise to (+) CREB1
- CAMKII/CaM/Ca ++/CaM/Ca ++/CaM/Ca ++/CaM/Ca ++ is a complex of CaM/Ca ++, CAMKII/CaM/Ca ++/CaM/Ca ++
- CAMKII/CaM/Ca ++/CaM/Ca ++/CaM/Ca ++/CaM/Ca ++ activates or gives rise to (+) CREB1; CAMKII/CaM/Ca ++/CaM/Ca ++/CaM/Ca ++/CaM/Ca ++

Genes (5): CALM3, CAMK1, CAMK4, CAMKK2, CREB1

Pathway: ca-calmodulin-dependent protein kinase activation